coenzyme A biosynthesis II (eukaryotic)

Organism: Homo sapiens
Source: HumanCyc (gene list; steps from MetaCyc)

Identifier: PWY-7851
Synonyms: CoA biosynthesis
Pathway class: Coenzyme A Biosynthesis
Part of: superpathway of coenzyme A biosynthesis III (mammals)
Linked pathways: (R)-4'-phosphopantothenate -> phosphopantothenate biosynthesis I
Expected taxonomic range: Eukaryota
Key reactions: phosphopantothenate--cysteine ligase (ATP)

Summary (from the reference record of this pathway):
General Background

coenzyme A (CoA) is a cofactor of ubiquitous occurrence in plants, bacteria, and animals needed in a large number of enzymatic reactions central to intermediary metabolism, including the oxidation of fatty acids, carbohydrates, and amino acids. Coenzyme A is the common acyl carrier in prokaryotic and eukaryotic cells required for a multitude of reactions for both biosynthetic and degradative pathways amongst others forming derivatives that are key intermediates in energy metabolism [PMID 16415216].

The biosynthesis of CoA is of equal importance with regard to its recognition as a target for antibacterial drug discovery and to the association of human neurodegenerative disorder with mutations in pantothenate kinase [PMID 15893380].

About This Pathway

CoA is synthesized from (R)-pantothenate in five enzymatic steps. pantothenate kinase / pantetheine kinase first phosphorylates pantothenate to (R)-4'-phosphopantothenate; the enzyme is feedback inhibited by CoA itself, accounting for the primary regulatory mechanism of CoA biosynthesis. The addition of L-cysteine, resulting in the formation of (R)-4'-phosphopantothenoyl-L-cysteine (PPC), is followed by decarboxylation of PPC to 4'-phosphopantetheine. phosphopantetheine adenylyltransferase and ddephospho-CoA kinase finally convert 4'-phosphopantetheine to CoA. All enzymes of this pathway are essential for growth.

The reactions in the biosynthetic route towards CoA are identical in most organisms, although there are differences in the functionality of the involved enzymes. In plants every step is catalyzed by single monofunctional enzymes, whereas in bacteria and mammals bifunctional enzymes are often employed [PMID 16415216].

The conversion of (R)-4'-phosphopantothenoyl-L-cysteine to 4'-phosphopantetheine is catalyzed by phosphopantothenoylcysteine decarboxylase (PPCDC), a unique heterotrimeric enzyme in Saccharomyces cerevisiae. The PPCDC consists of three genes, i.e. YKL088W, YKR072C and YOR054C which although similar in structure are irreplaceable and fulfill distinctive essential functions in the protein complex. Out of the three genes two, i.e. YKR072C and YOR054C are moonlighting proteins which are not only involved as PPCDC subunits in coenzyme A biosynthesis [PMID 19915539] but also known to be inhibitors/negative regulators of the serine/threonine protein phosphatase Ppz1 in yeast [PMID 9636153, 11856338, 15192104]. Hence, this enzyme complex stands as an example of cross-talks between metabolic and signaling pathways indicating the possibility of exerting regulatory influence from one pathway to another [PMID 19915531].

Reactions in order:
1. (R)-4'-phosphopantothenate + L-cysteine + ATP => H+ + (R)-4'-phosphopantothenoyl-L-cysteine + diphosphate + AMP (EC 6.3.2.51; RXN66-555)
   enzyme: phosphopantothenate--cysteine ligase (ATP), encoded by PPCS
2. H+ + R-4'-phosphopantothenoyl-L-cysteine => CO2 + 4'-phosphopantetheine (EC 4.1.1.36; P-PANTOCYSDECARB-RXN)
   enzyme: Phosphopantothenoylcysteine decarboxylase, encoded by PPCDC
3. H+ + 4'-phosphopantetheine + ATP => diphosphate + dephospho-CoA (EC 2.7.7.3; PANTEPADENYLYLTRAN-RXN)
   enzyme: Dephospho-CoA kinase, encoded by COASY
4. ATP + dephospho-CoA => ADP + H+ + coenzyme A (EC 2.7.1.24; DEPHOSPHOCOAKIN-RXN)
   enzyme: Dephospho-CoA kinase, encoded by COASY; evidence: computational

Genes (3): PPCS, PPCDC, COASY
